Automatic matches of the figure's words to Homo sapiens gene names (unchecked): CTD, IRF3, TRIM25, MIB1, MIB2

Caption: After infecting a host cell, RNA viruses replicate their RNA, which contains 5′-triphosphate and double-stranded segments that are recognized by the cytosolic sensor protein RIG-I. RIG-I contains an RNA helicase domain and a C-terminal domain (CTD) that bind to viral RNA. The RNA binding and ATP hydrolysis induce the translocation of RIG-I on the RNA and a conformational change that exposes the N-terminal CARD domains, which recruit the ubiquitin E3 TRIM25 to synthesize unanchored K63 polyubiquitin chains. These ubiquitin chains bind to the CARD domains of RIG-I, enabling RIG-I to induce a prion-like aggregation of MAVS on the mitochondrial membrane. The MAVS aggregates then activate IKK and TBK1 through K63 polyubiquitination that involves the E2 Ubc5 and E3s such as TRAFs or MIB1/2. IKK and TBK1 activate NF-κB and IRF3, respectively, which enter the nucleus to induce type-I interferons and other antiviral molecules.
Paper: Ubiquitination in Signaling to and Activation of IKK. Zhijian J. Chen. Immunol Rev. ;246(1):95-106. PMC3549672, Figure 2
Pathway figure: Ubiquitination in Signaling to and Activation of IKK
